Pathway: D-glycero-D-manno-heptose 7-phosphate biosynthesis
Organism: Buchnera aphidicola subsp. Schizaphis graminum (strain Sg)

Class: Carbohydrate biosynthesis

Sub-pathway: D-glycero-alpha-D-manno-heptose 7-phosphate and D-glycero-beta-D-manno-heptose 7-phosphate from sedoheptulose 7-phosphate
Step 1 of 1: Phosphoheptose isomerase, gene gmhA (BUsg_241), UniProt Q8K9R9, EC 5.3.1.28
  2 D-sedoheptulose 7-phosphate = D-glycero-alpha-D-manno-heptose 7-phosphate + D-glycero-beta-D-manno-heptose 7-phosphate [RHEA:27489]
  Cofactors: Zn(2+)
  Location: Cytoplasm
  Evidence for the pathway: by sequence model
